beta-N-methylamino-L-alanine
Rattus norvegicus, Comparative Toxicogenomics Database, MeSH C001824

Beta-N-methylamino-L-alanine results in increased expression of protein:
- Abcf1, Anxa6, Col1a2, Dctn1, Ddb1, Dync1i2, Fus, G3bp2, Gpm6b, Hsd17b10, Hspg2, Itpr1, Ktn1, Mcm7, Nnt, Palm2akap2, Sf3a2, Spag9, Top2b, Ubqln4, Utrn, Yars1 (PMID 25797319)
- Cd68, Mapt, Ptgs2, Rela, Tnf (PMID 30090328)
- Casp3, Gsk3b, Tardbp (PMID 23688553)
- App, Il6 (PMID 30476904)
- Casp9, Hspa5 (PMID 31341250)
- Gfap, S100b (PMID 27956354)

Beta-N-methylamino-L-alanine results in increased expression of mRNA:
- Hsd17b10, Nr4a1, Palld, Ubqln4, Vdac1 (PMID 25797319)

Beta-N-methylamino-L-alanine results in decreased expression of mRNA:
- Arhgdia, Nckap1, Ppia, Rpl21 (PMID 25797319)

Beta-N-methylamino-L-alanine results in decreased expression of protein:
- Map1lc3b (PMID 30476904)
- Mcoln1 (PMID 31341250)
- Nefh (PMID 30090328)
- Slc1a2 (PMID 24918341)

Beta-N-methylamino-L-alanine results in increased phosphorylation of protein:
- Mapk1, Mapk3, Mapt, Ppp2ca (PMID 24395787)

Beta-N-methylamino-L-alanine affects the localization of protein:
- Tardbp (PMID 24918341)

Interactions in context:
- [LAMC1 protein modified form co-treated with ANGPT1 protein co-treated with Serine] inhibits the reaction [beta-N-methylamino-L-alanine affects the localization of TARDBP protein] (PMID 30476904)
- [LAMC1 protein modified form co-treated with ANGPT1 protein co-treated with Serine] inhibits the reaction [beta-N-methylamino-L-alanine results in decreased expression of SLC1A2 protein] (PMID 30476904)
- [LAMC1 protein modified form co-treated with ANGPT1 protein co-treated with Serine] inhibits the reaction [beta-N-methylamino-L-alanine results in increased expression of APP protein] (PMID 30476904)
- [LAMC1 protein modified form co-treated with ANGPT1 protein co-treated with Serine] inhibits the reaction [beta-N-methylamino-L-alanine results in increased expression of GSK3B protein] (PMID 30476904)
- [LAMC1 protein modified form co-treated with ANGPT1 protein co-treated with Serine] inhibits the reaction [beta-N-methylamino-L-alanine results in increased expression of IL6 protein] (PMID 30476904)
- [LAMC1 protein modified form co-treated with ANGPT1 protein co-treated with Serine] inhibits the reaction [beta-N-methylamino-L-alanine results in increased expression of MAP1LC3B protein] (PMID 30476904)
- [LAMC1 protein modified form co-treated with ANGPT1 protein co-treated with Serine] inhibits the reaction [beta-N-methylamino-L-alanine results in increased phosphorylation of MAPT protein] (PMID 30476904)
- [LAMC1 protein modified form co-treated with ANGPT1 protein] inhibits the reaction [beta-N-methylamino-L-alanine affects the localization of TARDBP protein] (PMID 30476904)
- [LAMC1 protein modified form co-treated with ANGPT1 protein] inhibits the reaction [beta-N-methylamino-L-alanine results in decreased expression of SLC1A2 protein] (PMID 30476904)
- [LAMC1 protein modified form co-treated with ANGPT1 protein] inhibits the reaction [beta-N-methylamino-L-alanine results in increased expression of APP protein] (PMID 30476904)
- [LAMC1 protein modified form co-treated with ANGPT1 protein] inhibits the reaction [beta-N-methylamino-L-alanine results in increased expression of GSK3B protein] (PMID 30476904)
- [LAMC1 protein modified form co-treated with ANGPT1 protein] inhibits the reaction [beta-N-methylamino-L-alanine results in increased expression of IL6 protein] (PMID 30476904)
- [LAMC1 protein modified form co-treated with ANGPT1 protein] inhibits the reaction [beta-N-methylamino-L-alanine results in increased expression of MAP1LC3B protein] (PMID 30476904)
- [LAMC1 protein modified form co-treated with ANGPT1 protein] inhibits the reaction [beta-N-methylamino-L-alanine results in increased phosphorylation of MAPT protein] (PMID 30476904)
- Serine inhibits the reaction [beta-N-methylamino-L-alanine results in increased expression of APP protein] (PMID 30476904)
- ML-SA1 compound inhibits the reaction [beta-N-methylamino-L-alanine results in increased expression of CASP9 protein] (PMID 31341250)
- 6-methyl-2-(phenylethynyl)pyridine inhibits the reaction [beta-N-methylamino-L-alanine inhibits the reaction [PPP2CA protein binds to GRM5 protein]] (PMID 24395787)
- beta-N-methylamino-L-alanine inhibits the reaction [PPP2CA protein binds to GRM5 protein] (PMID 24395787)
- Serine inhibits the reaction [beta-N-methylamino-L-alanine results in increased expression of GSK3B protein] (PMID 30476904)
- ML-SA1 compound inhibits the reaction [beta-N-methylamino-L-alanine results in increased expression of HSPA5 protein] (PMID 31341250)
- Serine inhibits the reaction [beta-N-methylamino-L-alanine results in increased expression of IL6 protein] (PMID 30476904)
- Serine inhibits the reaction [beta-N-methylamino-L-alanine results in increased expression of MAP1LC3B protein] (PMID 30476904)
- 6-methyl-2-(phenylethynyl)pyridine inhibits the reaction [beta-N-methylamino-L-alanine results in increased phosphorylation of MAPT protein] (PMID 24395787)
- AG 1879 inhibits the reaction [beta-N-methylamino-L-alanine results in increased phosphorylation of MAPT protein] (PMID 24395787)
- PPP2CA protein inhibits the reaction [beta-N-methylamino-L-alanine results in increased phosphorylation of MAPT protein] (PMID 24395787)
- Serine inhibits the reaction [beta-N-methylamino-L-alanine results in increased phosphorylation of MAPT protein] (PMID 30476904)
- MCOLN1 protein results in decreased susceptibility to beta-N-methylamino-L-alanine (PMID 31341250)
- Serine inhibits the reaction [beta-N-methylamino-L-alanine results in decreased expression of SLC1A2 protein] (PMID 30476904)
- Serine inhibits the reaction [beta-N-methylamino-L-alanine affects the localization of TARDBP protein] (PMID 30476904)

Effects on cell and tissue processes:
- beta-N-methylamino-L-alanine results in decreased AMPA selective glutamate receptor signaling pathway, in Cerebral Cortex, Neurons (PMID 1653366)
- beta-N-methylamino-L-alanine results in increased apoptotic process, in Schwann Cells (PMID 25797319)
- beta-N-methylamino-L-alanine results in decreased autophagosome-lysosome fusion, in Motor Neurons, Lysosomes (PMID 31341250)
- ML-SA1 compound inhibits the reaction [beta-N-methylamino-L-alanine results in decreased autophagosome-lysosome fusion], in Motor Neurons, Lysosomes (PMID 31341250)
- beta-N-methylamino-L-alanine results in decreased axonogenesis, in Hippocampus, Neurons, Axons (PMID 30090328)
- beta-N-methylamino-L-alanine results in decreased axonogenesis, in Spinal Cord, Neurons, Axons (PMID 30090328)
- beta-N-methylamino-L-alanine results in decreased axonogenesis, in Cerebral Cortex, Neurons, Axons (PMID 30090328)
- beta-N-methylamino-L-alanine inhibits the reaction [ML-SA1 compound results in increased calcium ion regulated lysosome exocytosis], in Motor Neurons, Lysosomes (PMID 31341250)
- beta-N-methylamino-L-alanine results in decreased cognition (PMID 30476904)
- [LAMC1 protein modified form co-treated with ANGPT1 protein co-treated with Serine] inhibits the reaction [beta-N-methylamino-L-alanine results in decreased cognition] (PMID 30476904)
- [LAMC1 protein modified form co-treated with ANGPT1 protein] inhibits the reaction [beta-N-methylamino-L-alanine results in decreased cognition] (PMID 30476904)
- Serine inhibits the reaction [beta-N-methylamino-L-alanine results in decreased cognition] (PMID 30476904)
- beta-N-methylamino-L-alanine results in decreased endoplasmic reticulum organization, in Spinal Cord, Motor Neurons, Endoplasmic Reticulum (PMID 23688553)
- beta-N-methylamino-L-alanine results in increased execution phase of apoptosis, in Spinal Cord Ventral Horn, Motor Neurons (PMID 30476904)
- [LAMC1 protein modified form co-treated with ANGPT1 protein co-treated with Serine] inhibits the reaction [beta-N-methylamino-L-alanine results in increased execution phase of apoptosis], in Spinal Cord Ventral Horn, Motor Neurons (PMID 30476904)
- [LAMC1 protein modified form co-treated with ANGPT1 protein] inhibits the reaction [beta-N-methylamino-L-alanine results in increased execution phase of apoptosis], in Spinal Cord Ventral Horn, Motor Neurons (PMID 30476904)
- Serine inhibits the reaction [beta-N-methylamino-L-alanine results in increased execution phase of apoptosis], in Spinal Cord Ventral Horn, Motor Neurons (PMID 30476904)
- [beta-N-methylamino-L-alanine results in increased negative regulation of mitotic cell cycle] which results in increased G2/M transition of mitotic cell cycle, in Schwann Cells (PMID 25797319)
- beta-N-methylamino-L-alanine affects ganglioside biosynthetic process, in Hippocampus (PMID 27956354)
- [beta-N-methylamino-L-alanine affects ganglioside biosynthetic process] which results in decreased abundance of G(M3) Ganglioside, in Hippocampus (PMID 27956354)
- [beta-N-methylamino-L-alanine affects ganglioside biosynthetic process] which results in increased abundance of ganglioside, GD1a, in CA2 Region, Hippocampal (PMID 27956354)
- [beta-N-methylamino-L-alanine affects ganglioside biosynthetic process] which results in increased abundance of ganglioside, GD1a, in CA3 Region, Hippocampal (PMID 27956354)
- [beta-N-methylamino-L-alanine affects ganglioside biosynthetic process] which results in increased abundance of ganglioside, GD2, in Dentate Gyrus (PMID 27956354)
- [beta-N-methylamino-L-alanine affects ganglioside biosynthetic process] which results in increased abundance of G(M1) Ganglioside, in CA2 Region, Hippocampal (PMID 27956354)
- [beta-N-methylamino-L-alanine affects ganglioside biosynthetic process] which results in increased abundance of G(M1) Ganglioside, in CA3 Region, Hippocampal (PMID 27956354)
- [beta-N-methylamino-L-alanine affects ganglioside biosynthetic process] which results in increased abundance of trisialoganglioside GT1, in Hippocampus (PMID 27956354)
- beta-N-methylamino-L-alanine affects locomotory behavior (PMID 1653366)
- beta-N-methylamino-L-alanine results in decreased locomotory behavior (PMID 23688553)
- [beta-N-methylamino-L-alanine results in decreased melatonin biosynthetic process] which results in decreased abundance of Melatonin, in Serum (PMID 29528516)
- [beta-N-methylamino-L-alanine results in decreased melatonin biosynthetic process] which results in decreased secretion of Melatonin, in Pineal Gland (PMID 29528516)
- LY 341495 inhibits the reaction [[beta-N-methylamino-L-alanine results in decreased melatonin biosynthetic process] which results in decreased secretion of Melatonin], in Pineal Gland (PMID 29528516)
- Tetradecanoylphorbol Acetate inhibits the reaction [[beta-N-methylamino-L-alanine results in decreased melatonin biosynthetic process] which results in decreased secretion of Melatonin], in Pineal Gland (PMID 29528516)
- beta-N-methylamino-L-alanine results in increased microglial cell activation, in Central Nervous System, Microglia (PMID 30476904)
- [LAMC1 protein modified form co-treated with ANGPT1 protein co-treated with Serine] inhibits the reaction [beta-N-methylamino-L-alanine results in increased microglial cell activation], in Central Nervous System, Microglia (PMID 30476904)
- [LAMC1 protein modified form co-treated with ANGPT1 protein] inhibits the reaction [beta-N-methylamino-L-alanine results in increased microglial cell activation], in Central Nervous System, Microglia (PMID 30476904)
- Serine inhibits the reaction [beta-N-methylamino-L-alanine results in increased microglial cell activation], in Central Nervous System, Microglia (PMID 30476904)
- beta-N-methylamino-L-alanine results in increased mitochondrion disassembly, in Spinal Cord, Motor Neurons, Mitochondria (PMID 23688553)
- beta-N-methylamino-L-alanine results in decreased mitochondrion organization, in Spinal Cord Ventral Horn, Motor Neurons, Mitochondria (PMID 30476904)
- beta-N-methylamino-L-alanine results in decreased mitochondrion organization, in Hippocampus, Mitochondria (PMID 30090328)
- beta-N-methylamino-L-alanine results in decreased mitochondrion organization, in Spinal Cord, Mitochondria (PMID 30090328)
- beta-N-methylamino-L-alanine results in decreased mitochondrion organization, in Cerebral Cortex, Mitochondria (PMID 30090328)
- [LAMC1 protein modified form co-treated with ANGPT1 protein co-treated with Serine] inhibits the reaction [beta-N-methylamino-L-alanine results in decreased mitochondrion organization], in Spinal Cord Ventral Horn, Motor Neurons, Mitochondria (PMID 30476904)
- [LAMC1 protein modified form co-treated with ANGPT1 protein] inhibits the reaction [beta-N-methylamino-L-alanine results in decreased mitochondrion organization], in Spinal Cord Ventral Horn, Motor Neurons, Mitochondria (PMID 30476904)
- Serine inhibits the reaction [beta-N-methylamino-L-alanine results in decreased mitochondrion organization], in Spinal Cord Ventral Horn, Motor Neurons, Mitochondria (PMID 30476904)
- beta-N-methylamino-L-alanine results in decreased myelination, in Hippocampus (PMID 30090328)
- beta-N-methylamino-L-alanine results in decreased myelination, in Cerebral Cortex (PMID 30090328)
- beta-N-methylamino-L-alanine results in decreased myelination, in Spinal Cord (PMID 30090328)
- beta-N-methylamino-L-alanine results in decreased myelin sheath, in Myelin Sheath (PMID 30476904)
- [LAMC1 protein modified form co-treated with ANGPT1 protein co-treated with Serine] inhibits the reaction [beta-N-methylamino-L-alanine results in decreased myelin sheath], in Myelin Sheath (PMID 30476904)
- [LAMC1 protein modified form co-treated with ANGPT1 protein] inhibits the reaction [beta-N-methylamino-L-alanine results in decreased myelin sheath], in Myelin Sheath (PMID 30476904)
- Serine inhibits the reaction [beta-N-methylamino-L-alanine results in decreased myelin sheath], in Myelin Sheath (PMID 30476904)
- beta-N-methylamino-L-alanine results in increased negative regulation of mitotic cell cycle, in Schwann Cells (PMID 25797319)
- beta-N-methylamino-L-alanine results in decreased nervous system process (PMID 23688553)
- beta-N-methylamino-L-alanine results in decreased neuromuscular process controlling balance (PMID 30090328)
- beta-N-methylamino-L-alanine results in decreased neuron death, in Hippocampus, Neurons (PMID 30090328)
- beta-N-methylamino-L-alanine results in decreased neuron death, in Spinal Cord Ventral Horn, Neurons (PMID 30090328)
- beta-N-methylamino-L-alanine results in decreased neuron death, in Cerebral Cortex, Neurons (PMID 30090328)
- beta-N-methylamino-L-alanine results in increased neuron death, in Spinal Cord Ventral Horn, Motor Neurons (PMID 24918341)
- beta-N-methylamino-L-alanine results in decreased neuron projection, in Lumbosacral Region, Anterior Horn Cells, Dendrites (PMID 30090328)
- beta-N-methylamino-L-alanine results in decreased neuron projection, in Hippocampus, Neurons, Dendrites (PMID 30090328)
- beta-N-methylamino-L-alanine results in decreased neuron projection, in Spinal Cord, Neurons, Dendrites (PMID 30090328)
- beta-N-methylamino-L-alanine results in decreased neuron projection, in Cerebral Cortex, Neurons, Dendrites (PMID 30090328)
- beta-N-methylamino-L-alanine results in decreased neuron projection organization, in Hippocampus (PMID 30476904)
- beta-N-methylamino-L-alanine results in decreased neuron projection organization, in Motor Cortex (PMID 30476904)
- beta-N-methylamino-L-alanine results in decreased neuron projection organization, in Spinal Cord, Dendrites (PMID 30476904)
- [LAMC1 protein modified form co-treated with ANGPT1 protein co-treated with Serine] inhibits the reaction [beta-N-methylamino-L-alanine results in increased neuron projection organization], in Hippocampus, Dendrites (PMID 30476904)
- [LAMC1 protein modified form co-treated with ANGPT1 protein co-treated with Serine] inhibits the reaction [beta-N-methylamino-L-alanine results in increased neuron projection organization], in Motor Cortex, Dendrites (PMID 30476904)
- [LAMC1 protein modified form co-treated with ANGPT1 protein co-treated with Serine] inhibits the reaction [beta-N-methylamino-L-alanine results in increased neuron projection organization], in Spinal Cord, Dendrites (PMID 30476904)
- [LAMC1 protein modified form co-treated with ANGPT1 protein] inhibits the reaction [beta-N-methylamino-L-alanine results in increased neuron projection organization], in Hippocampus, Dendrites (PMID 30476904)
- [LAMC1 protein modified form co-treated with ANGPT1 protein] inhibits the reaction [beta-N-methylamino-L-alanine results in increased neuron projection organization], in Motor Cortex, Dendrites (PMID 30476904)
- [LAMC1 protein modified form co-treated with ANGPT1 protein] inhibits the reaction [beta-N-methylamino-L-alanine results in increased neuron projection organization], in Spinal Cord, Dendrites (PMID 30476904)
- Serine inhibits the reaction [beta-N-methylamino-L-alanine results in decreased neuron projection organization], in Hippocampus, Dendrites (PMID 30476904)
- Serine inhibits the reaction [beta-N-methylamino-L-alanine results in decreased neuron projection organization], in Motor Cortex, Dendrites (PMID 30476904)
- Serine inhibits the reaction [beta-N-methylamino-L-alanine results in decreased neuron projection organization], in Spinal Cord, Dendrites (PMID 30476904)
- 6-methyl-2-(phenylethynyl)pyridine inhibits the reaction [beta-N-methylamino-L-alanine results in decreased phosphoprotein phosphatase activity], in Brain (PMID 24395787)
- beta-N-methylamino-L-alanine results in decreased phosphoprotein phosphatase activity, in Brain (PMID 24395787)
- [[NGF protein results in increased positive regulation of neuron differentiation] which results in increased susceptibility to beta-N-methylamino-L-alanine] which results in increased positive regulation of apoptotic process, in PC12 Cells (PMID 28470567)
- beta-N-methylamino-L-alanine results in increased positive regulation of axonogenesis, in Amacrine Cells, Axons (PMID 33144094)
- beta-N-methylamino-L-alanine results in increased positive regulation of axonogenesis, in PC12 Cells, Axons (PMID 33144094)
- beta-N-methylamino-L-alanine results in increased positive regulation of cell death, in PC12 Cells (PMID 33144094)
- beta-N-methylamino-L-alanine results in increased positive regulation of necrotic cell death, in PC12 Cells (PMID 28470567)
- beta-N-methylamino-L-alanine results in increased positive regulation of neuron death, in Amacrine Cells (PMID 33144094)
- beta-N-methylamino-L-alanine results in increased positive regulation of neuron death, in Photoreceptor Cells, Vertebrate (PMID 33144094)
- beta-N-methylamino-L-alanine results in increased positive regulation of neuron death, in Motor Neurons (PMID 31341250)
- Dizocilpine Maleate inhibits the reaction [beta-N-methylamino-L-alanine results in increased positive regulation of neuron death], in Amacrine Cells (PMID 33144094)
- ML-SA1 compound inhibits the reaction [beta-N-methylamino-L-alanine results in increased positive regulation of neuron death], in Motor Neurons (PMID 31341250)
- [NGF protein results in increased positive regulation of neuron differentiation] which results in increased susceptibility to beta-N-methylamino-L-alanine, in PC12 Cells (PMID 28470567)
- beta-N-methylamino-L-alanine affects reactive nitrogen species metabolic process, in Spinal Cord (PMID 30476904)
- beta-N-methylamino-L-alanine affects reactive nitrogen species metabolic process, in Spinal Cord Ventral Horn (PMID 24918341)
- [beta-N-methylamino-L-alanine affects reactive nitrogen species metabolic process] which results in increased abundance of 3-nitrotyrosine, in Spinal Cord (PMID 30476904)
- [beta-N-methylamino-L-alanine affects reactive nitrogen species metabolic process] which results in increased abundance of 3-nitrotyrosine, in Spinal Cord Ventral Horn (PMID 24918341)
- [LAMC1 protein modified form co-treated with ANGPT1 protein co-treated with Serine] inhibits the reaction [[beta-N-methylamino-L-alanine affects reactive nitrogen species metabolic process] which results in increased abundance of 3-nitrotyrosine], in Central Nervous System, Microglia (PMID 30476904)
- [LAMC1 protein modified form co-treated with ANGPT1 protein] inhibits the reaction [[beta-N-methylamino-L-alanine affects reactive nitrogen species metabolic process] which results in increased abundance of 3-nitrotyrosine], in Central Nervous System, Microglia (PMID 30476904)
- Serine inhibits the reaction [[beta-N-methylamino-L-alanine affects reactive nitrogen species metabolic process] which results in increased abundance of 3-nitrotyrosine], in Spinal Cord (PMID 30476904)
- [SOD1 protein mutant form co-treated with beta-N-methylamino-L-alanine] affects reactive nitrogen species metabolic process, in Spinal Cord Ventral Horn (PMID 24918341)
- [[SOD1 protein mutant form co-treated with beta-N-methylamino-L-alanine] affects reactive nitrogen species metabolic process] which results in increased abundance of 3-nitrotyrosine, in Spinal Cord Ventral Horn (PMID 24918341)
- beta-N-methylamino-L-alanine affects reactive oxygen species metabolic process, in Spinal Cord (PMID 30476904)
- [beta-N-methylamino-L-alanine affects reactive oxygen species metabolic process] which results in increased abundance of Reactive Oxygen Species, in Spinal Cord (PMID 30476904)
- [LAMC1 protein modified form co-treated with ANGPT1 protein] inhibits the reaction [[beta-N-methylamino-L-alanine affects reactive oxygen species metabolic process] which results in increased abundance of Reactive Oxygen Species], in Central Nervous System, Microglia (PMID 30476904)
- [LAMC1 protein modified form co-treated with ANGPT1 protein] promotes the reaction [Serine inhibits the reaction [[beta-N-methylamino-L-alanine affects reactive oxygen species metabolic process] which results in increased abundance of Reactive Oxygen Species]], in Central Nervous System, Microglia (PMID 30476904)
- Serine inhibits the reaction [[beta-N-methylamino-L-alanine affects reactive oxygen species metabolic process] which results in increased abundance of Reactive Oxygen Species], in Spinal Cord (PMID 30476904)
- Serine promotes the reaction [[LAMC1 protein modified form co-treated with ANGPT1 protein] inhibits the reaction [[beta-N-methylamino-L-alanine affects reactive oxygen species metabolic process] which results in increased abundance of Reactive Oxygen Species]], in Central Nervous System, Microglia (PMID 30476904)
- beta-N-methylamino-L-alanine affects regulation of axon guidance, in Amacrine Cells, Axons (PMID 33144094)
- beta-N-methylamino-L-alanine affects regulation of mitochondrial membrane potential, in Amacrine Cells, Mitochondria, Mitochondrial Membranes (PMID 33144094)
- beta-N-methylamino-L-alanine affects regulation of mitochondrial membrane potential, in Photoreceptor Cells, Vertebrate, Mitochondria, Mitochondrial Membranes (PMID 33144094)
- beta-N-methylamino-L-alanine affects regulation of synaptic transmission, cholinergic, in Cerebral Cortex (PMID 1653366)
- beta-N-methylamino-L-alanine affects regulation of synaptic transmission, glutamatergic, in Cerebral Cortex (PMID 1653366)
- beta-N-methylamino-L-alanine affects release of sequestered calcium ion into cytosol by endoplasmic reticulum, in Motor Neurons, Endoplasmic Reticulum (PMID 31341250)
- beta-N-methylamino-L-alanine results in decreased transmission of nerve impulse, in Peripheral Nerves (PMID 30090328)
